MNXR163524: 5-fluorodeoxyuridine-diphosphate:thioredoxin-disulfide 2'-oxidoreductase

Reaction: Thioredoxin disulfide + 5-Fluorodeoxyuridine diphosphate + H2O = Thioredoxin + 5-Fluorouridine diphosphate
Mass and charge balanced.
Compounds:
- Thioredoxin disulfide (MNXM729077; keggC:C00343), C10H12N4O4S2*4, charge 0, SMILES [*]N[C@H]1CSSC[C@@H](C([*])=O)NC(=O)[C@H]([*])NC(=O)[C@H]([*])NC1=O
- 5-Fluorodeoxyuridine diphosphate (MNXM814679; keggC:C21750), C9H13FN2O11P2, charge 0, SMILES O=C1NC(=O)N([C@H]2C[C@H](O)[C@@H](COP(=O)(O)OP(=O)(O)O)O2)C=C1F
- H2O (WATER; mnx:WATER), H2O, charge 0, SMILES [H]O[H]
- Thioredoxin (MNXM741334; keggC:C00342), C10H14N4O4S2*4, charge 0, SMILES [*]N[C@@H](CS)C(=O)N[C@@H]([*])C(=O)N[C@@H]([*])C(=O)N[C@@H](CS)C([*])=O
- 5-Fluorouridine diphosphate (MNXM814677; keggC:C21748), C9H13FN2O12P2, charge 0, SMILES O=C1NC(=O)N([C@@H]2O[C@H](COP(=O)(O)OP(=O)(O)O)[C@@H](O)[C@H]2O)C=C1F
EC numbers: 1.17.4.1 (ribonucleoside-diphosphate reductase)

The same reaction in each source database:
- KEGG R11893 (5-fluorodeoxyuridine-diphosphate:thioredoxin-disulfide 2'-oxidoreductase): 5-Fluorodeoxyuridine diphosphate + Thioredoxin disulfide + H2O <=> 5-Fluorouridine diphosphate + Thioredoxin
